Sertraline
Homo sapiens, Comparative Toxicogenomics Database, MeSH D020280

Sertraline results in increased expression of mRNA:
- ATF2, CRYAA, DDIT3, DUSP1, DUSP10, DUSP14, DUSP16, DUSP8, EGFR, EIF2AK3, ERN1, FOS, GADD45A, GADD45B, HERPUD1, HSPA1A, HSPA1B, HSPA6, JUN, JUND, MAP3K13, MAP3K8, MAPK8IP3, MYC, NFE2L2, NFKB1, NFKB2, PPP1R15A, RELB, SELENOS, SSR2, SYVN1, TAOK2, UBQLN1 (PMID 24865413)
- ASAH1, ASNS, DEPP1, FABP1, FNDC4, GDPD3, HPN, INHBE, LSS, NR0B2, NUPR1, PHYH, SERPINA3, WIPI1 (PMID 15342952)
- DNAJC5 (PMID 11257428)
- TNF (PMID 24194395)

Sertraline results in decreased expression of mRNA:
- CD14, CUL1, HSPA8, MAP4K4, RBX1, RPS6KA3, SEC61G, SKP1, STMN1, TXNDC5, UBE2D4, UBE2G1, UBE4B (PMID 24865413)
- ADIPOQ, FABP4, IGF2, LPL (PMID 38643950)
- PTGS2, STAT3 (PMID 17499975)
- SLC2A3, TAGLN (PMID 15342952)

Sertraline results in decreased expression of protein:
- PPBP, SELE, SELP (PMID 12912814)
- BCL2, MCL1 (PMID 24194395)
- PECAM1, PF4 (PMID 15932816)
- PTGS2, STAT3 (PMID 17499975)

Sertraline results in increased expression of protein:
- ATF4, DDIT3 (PMID 24865413)
- DNAJC5 (PMID 11257428)
- SQSTM1 (PMID 33124469)
- TFAP2A (PMID 28844482)
- VCAM1 (PMID 15932816)

Sertraline results in increased phosphorylation of protein:
- ACACA, STK11 (PMID 33124469)
- MAPK1, MAPK3 (PMID 24194395)
- EIF2S1 (PMID 24865413)

Sertraline results in increased activity of protein:
- CASP3, CASP7 (PMID 24865413)
- ABCB1 (PMID 23273999)

Sertraline binds to protein:
- SLC6A4, VDAC1 (PMID 33124469)
- ALB (PMID 26471709)

Sertraline results in decreased activity of protein:
- CYP19A1 (PMID 26162595)
- CYP2B6 (PMID 26599973)
- KCNH2 (PMID 28551711)

Sertraline results in decreased phosphorylation of protein:
- MTOR, RPS6KB1 (PMID 33124469)

Sertraline results in increased cleavage of protein:
- CASP4 (PMID 24865413)

Sertraline results in increased lipidation of protein:
- MAP1LC3B (PMID 33124469)

Sertraline results in decreased secretion of protein:
- TNF (PMID 17499975)

Sertraline results in increased splicing of mRNA:
- XBP1 (PMID 24865413)

Interactions in context:
- 4-phenylbutyric acid inhibits the reaction [Sertraline results in increased activity of CASP3 protein] (PMID 24865413)
- Sertraline results in increased cleavage of and results in increased activity of CASP3 protein (PMID 24194395)
- MAP4K4 mutant form inhibits the reaction [Sertraline results in increased cleavage of CASP4 protein] (PMID 24865413)
- 4-phenylbutyric acid inhibits the reaction [Sertraline results in increased activity of CASP7 protein] (PMID 24865413)
- Sertraline results in increased cleavage of and results in increased activity of CASP9 protein (PMID 24194395)
- CYP2B6 protein results in decreased methylation of and results in increased metabolism of Sertraline (PMID 15547048)
- [Sertraline results in decreased activity of CYP2B6 protein] which results in decreased metabolism of Bupropion (PMID 26599973)
- CYP2C19 gene polymorphism affects the metabolism of Sertraline (PMID 11452243)
- CYP2C19 protein results in decreased amination of and results in increased metabolism of Sertraline (PMID 15547048)
- CYP2C19 protein results in decreased methylation of and results in increased metabolism of Sertraline (PMID 15547048)
- CYP2C19 protein results in decreased methylation of Sertraline (PMID 11452243)
- CYP2C19 protein results in increased metabolism of Sertraline (PMID 11452243)
- CYP2C9 protein results in decreased methylation of and results in increased metabolism of Sertraline (PMID 15547048)
- Sertraline inhibits the reaction [CYP2C9 protein affects the metabolism of Diclofenac] (PMID 16081671)
- CYP2D6 protein results in decreased methylation of and results in increased metabolism of Sertraline (PMID 15547048)
- CYP3A4 protein results in decreased amination of and results in increased metabolism of Sertraline (PMID 15547048)
- CYP3A4 protein results in decreased methylation of and results in increased metabolism of Sertraline (PMID 15547048)
- Sertraline promotes the reaction [CYP3A4 protein results in increased oxidation of 7-benzyloxy-4-trifluoromethylcoumarin] (PMID 19299527)
- 4-phenylbutyric acid inhibits the reaction [Sertraline results in increased expression of DDIT3 protein] (PMID 24865413)
- MAP4K4 mutant form inhibits the reaction [Sertraline results in increased expression of DDIT3 protein] (PMID 24865413)
- MAP4K4 mutant form inhibits the reaction [Sertraline results in increased phosphorylation of EIF2AK3 protein] (PMID 24865413)
- Sertraline results in increased expression of and results in increased phosphorylation of EIF2AK3 protein (PMID 24865413)
- [Colforsin co-treated with Sertraline] results in increased expression of ERVW-1 mRNA (PMID 29679653)
- Sertraline results in increased expression of and results in increased phosphorylation of JUN protein (PMID 24194395)
- MAOA protein results in decreased amination of and results in increased metabolism of Sertraline (PMID 15547048)
- MAOB protein results in decreased amination of and results in increased metabolism of Sertraline (PMID 15547048)
- dorsomorphin inhibits the reaction [Sertraline results in increased lipidation of MAP1LC3B protein] (PMID 33124469)
- 2-(2-chloro-4-iodophenylamino)-N-cyclopropylmethoxy-3,4-difluorobenzamide inhibits the reaction [Sertraline results in increased phosphorylation of MAPK1 protein] (PMID 24194395)
- Chloroquine inhibits the reaction [Sertraline results in decreased expression of and results in decreased cleavage of MAPT protein] (PMID 33124469)
- dorsomorphin inhibits the reaction [Sertraline results in decreased expression of and results in decreased cleavage of MAPT protein] (PMID 33124469)
- Sertraline results in decreased expression of and results in decreased cleavage of MAPT protein (PMID 33124469)
- Sertraline inhibits the reaction [Monocrotaline results in increased expression of SLC6A4 mRNA] (PMID 17042913)
- SLC6A4 promoter polymorphism results in increased susceptibility to Sertraline (PMID 12955294)
- SLC6A4 protein affects the susceptibility to Sertraline (PMID 12955294)
- aloxistatin promotes the reaction [Sertraline results in increased expression of SQSTM1 protein] (PMID 33124469)
- UGT2B7 protein results in increased glucuronidation of and results in increased metabolism of Sertraline (PMID 15547048)

Effects on cell and tissue processes:
- pyrazolanthrone inhibits the reaction [Sertraline results in increased activation of cysteine-type endopeptidase activity involved in apoptotic process], in Hep G2 Cells (PMID 24194395)
- Sertraline results in increased activation of cysteine-type endopeptidase activity involved in apoptotic process, in Hep G2 Cells (PMID 24194395)
- MAP4K4 affects the reaction [Sertraline results in increased apoptotic process], in Hep G2 Cells (PMID 24194395)
- Sertraline results in increased apoptotic process, in Hep G2 Cells (PMID 24194395, 24865413)
- Sertraline affects ATP metabolic process, in Human Umbilical Vein Endothelial Cells (PMID 33124469)
- [Sertraline affects ATP metabolic process] which results in decreased abundance of Adenosine Triphosphate, in Human Umbilical Vein Endothelial Cells (PMID 33124469)
- [Sertraline results in increased autophagy] which results in increased autolysosome, in Human Umbilical Vein Endothelial Cells (PMID 33124469)
- dorsomorphin inhibits the reaction [Sertraline results in increased autophagy], in Human Umbilical Vein Endothelial Cells (PMID 33124469)
- Sertraline results in increased autophagy, in Human Umbilical Vein Endothelial Cells (PMID 33124469)
- Sertraline results in increased ERK1 and ERK2 cascade, in Hep G2 Cells (PMID 24194395)
- Sertraline results in increased extrinsic apoptotic signaling pathway, in Hep G2 Cells (PMID 24194395)
- [Carbamazepine co-treated with Sertraline] affects glutathione metabolic process, in Brain, Microvessels, Endothelial Cells, Cells, Cultured (PMID 25656284)
- [[Carbamazepine co-treated with Sertraline] affects glutathione metabolic process] which results in decreased abundance of Glutathione, in Brain, Microvessels, Endothelial Cells, Cells, Cultured (PMID 25656284)
- Sertraline results in increased intrinsic apoptotic signaling pathway, in Hep G2 Cells (PMID 24194395)
- Sertraline results in increased JNK cascade, in Hep G2 Cells (PMID 24194395)
- Sertraline results in increased negative regulation of cell population proliferation, in Neural Crest, Stem Cells, Cells, Cultured (PMID 28844482)
- Sertraline results in increased negative regulation of gonadotropin secretion, in Placenta, Cell Line, Tumor (PMID 29679653)
- Sertraline results in increased negative regulation of mitotic cell cycle, in Placenta, Cell Line, Tumor (PMID 29679653)
- Sertraline results in increased neutral lipid biosynthetic process, in Bone Marrow, Mesenchymal Stem Cells, Adipocytes (PMID 38643950)
- Sertraline results in increased p38MAPK cascade, in Hep G2 Cells (PMID 24194395)
- Acetylcysteine inhibits the reaction [[Carbamazepine co-treated with Sertraline] results in increased positive regulation of cell death], in Brain, Microvessels, Endothelial Cells, Cells, Cultured (PMID 25656284)
- [Carbamazepine co-treated with Sertraline] results in increased positive regulation of cell death, in Brain, Microvessels, Endothelial Cells, Cells, Cultured (PMID 25656284)
- [Carbamazepine co-treated with Sertraline] results in increased positive regulation of cell death, in HEK293 Cells (PMID 25656284)
- CYP3A4 protein promotes the reaction [[Carbamazepine co-treated with Sertraline] results in increased positive regulation of cell death], in HEK293 Cells (PMID 25656284)
- Glutathione inhibits the reaction [[Carbamazepine co-treated with Sertraline] results in increased positive regulation of cell death], in Brain, Microvessels, Endothelial Cells, Cells, Cultured (PMID 25656284)
- Ketoconazole inhibits the reaction [[Carbamazepine co-treated with Sertraline] results in increased positive regulation of cell death], in HEK293 Cells (PMID 25656284)
- Sertraline results in increased positive regulation of cell death, in Adrenal Cortex, Cell Line, Tumor (PMID 26162595)
- Sertraline results in increased positive regulation of estradiol secretion, in Adrenal Cortex, Cell Line, Tumor (PMID 26162595)
- Sertraline inhibits the reaction [Colforsin results in increased positive regulation of gonadotropin secretion], in Placenta, Cell Line, Tumor (PMID 29679653)
- Sertraline results in increased positive regulation of lysosome organization, in Bone Marrow, Mesenchymal Stem Cells, Adipocytes (PMID 38643950)
- [Carbamazepine co-treated with Sertraline] results in increased positive regulation of neuron death, in Fetus, Brain, Dopaminergic Neurons, Cells, Cultured (PMID 25656284)
- [Carbamazepine co-treated with Sertraline] results in increased positive regulation of nitric oxide biosynthetic process, in Fetus, Brain, Dopaminergic Neurons, Cells, Cultured (PMID 25656284)
- [Carbamazepine co-treated with Sertraline] results in increased positive regulation of nitric oxide biosynthetic process, in Brain, Microvessels, Endothelial Cells, Cells, Cultured (PMID 25656284)
- Sertraline results in decreased positive regulation of progesterone secretion, in Adrenal Cortex, Cell Line, Tumor (PMID 26162595)
- Sertraline results in increased positive regulation of syncytium formation by plasma membrane fusion, in Trophoblasts, Cells, Cultured (PMID 29679653)
- Sertraline results in decreased positive regulation of testosterone secretion, in Adrenal Cortex, Cell Line, Tumor (PMID 26162595)
- Sertraline results in increased regulation of blood pressure, in Cardiovascular System (PMID 3045113)
- Sertraline results in increased release of cytochrome c from mitochondria, in Hep G2 Cells (PMID 24194395)
- Sertraline results in increased response to endoplasmic reticulum stress, in Hep G2 Cells (PMID 24865413)
- Sertraline inhibits the reaction [Phenylephrine results in increased vasoconstriction], in Mammary Arteries (PMID 15770431)
- Sertraline inhibits the reaction [Potassium Chloride results in increased vasoconstriction], in Mammary Arteries (PMID 15770431)
- Sertraline inhibits the reaction [Serotonin results in increased vasoconstriction], in Mammary Arteries (PMID 15770431)
